Curated chemical-gene interactions, Comparative Toxicogenomics Database
Organism: Peromyscus leucopus

Effects on cell and tissue processes:
- the compound results in decreased immune response, in Spleen (PMID 36629485)

Compound: fluorotelomer sulfonic acids (MeSH C000720117)
